Candidate Homo sapiens genes, from OCR of the figure and alias matching: MIR21, BCL2, BAX, MIR29B1, BCL2L11, PARP1, FADD, MIR27A

Caption: MicroRNAs regulate the DNA damage response by affecting the participators of both mitochondria-mediated intrinsic apoptosis pathway and death receptor-mediated extrinsic apoptosis pathway.
Paper: The Role of MicroRNA in DNA Damage Response. Yongxin Li, et al. Front Genet. 2022;13:850038. PMC9110863, F4
Pathway figure: MicroRNA in DNA Damage Response
